Association and Genetic Expression between Genes Involved in HPA Axis and Suicide Behavior: A Systematic Review
Association and Genetic Expression between Genes Involved in HPA Axis and Suicide Behavior: A Systematic Review. Yazmín Hernández-Díaz, et al. Genes (Basel). 2021 Oct;12(10):1608. PMC8536196, F1

Representative image of HPA axis and the stress pathway genes implicated in suicide behavior. Upon perception of stress, CRH is released from the hypothalamus, which promotes the synthesis and release of ACTH from the pituitary. ACTH, in turn, increases the release of cortisol from the adrenal glands. Through negative feedback, cortisol inhibits the hormone release from the hypothalamus and anterior pituitary glands. Inside the cell, cortisol causes the activation of molecular mechanisms that regulate the impact of the HPA axis.

Possible Homo sapiens genes, matched automatically to the figure's text: CRH, MC2R, CRHBP, FKBP5, SKA2
